Pathway: glycolate biosynthesis
Organism: Shigella boydii serotype 4 (strain Sb227)

Class: Organic acid metabolism

Sub-pathway: glycolate from 2-phosphoglycolate
Step 1 of 1: Phosphoglycolate phosphatase, gene SBO_3372, UniProt Q31VP9, EC 3.1.3.18
  2-phosphoglycolate + H2O = glycolate + phosphate [RHEA:14369]
  Cofactors: Mg(2+), chloride
  Function: Specifically catalyzes the dephosphorylation of 2-phosphoglycolate. Is involved in the dissimilation of the intracellular 2-phosphoglycolate formed during the DNA repair of 3'-phosphoglycolate ends, a major class of DNA lesions induced by oxidative stress.
  Evidence for the pathway: by sequence model
